Possible Homo sapiens genes, matched automatically to the figure's text: LRP6, LRP5, ROR2, RHOA, CDC42, RAC1, APC

Caption: The Wnt signaling pathways regulate gene expression and cell movements. The Wnt/βC pathway (A) controls gene expression through DVL-dependent activation and nuclear shuttling of βC, while Wnt/PCP (B) modulates motility, polarity, and tissue morphogenesis thru DVL activation of RhoA/Rac1/cdc42. Specific domains within Dvl are responsible for differentia activation of βC (DIX) or PCP (PDZ/DEP). βC: β-catenin; DVL: protein disheveled; FZD: frizzled family of receptors; GSK3: glycogen synthase kinase 3; LRP: low-density lipoprotein receptor–related protein; PCP: planar cell polarity; ROR2: receptor tyrosine kinase-like orphan receptor 2.
Paper: Novel signaling pathways in pulmonary arterial hypertension (2015 Grover Conference Series). Keytam S. Awad, et al. Pulm Circ. 2016 Sep;6(3):285-294. PMC5019081, F3
Pathway figure: Wnt signaling pathways regulate gene expression and cell movements
